Organism: Streptococcus gallolyticus UCN34
Source: RegPrecise 3
Regulator type: Transcription factor
Regulation mode: repressor
Size: 3 genes in 3 operons
Method: comparative genomics reconstruction; positions are relative to the first gene's start codon

Regulated operons:
- nagB. Sites: AAATTGGTATATACCATATA at -74 (score 6.5); TAAGAGGTCTATACCAAAAC at -43 (score 4.8). Genes: nagB (GALLO_0666): Glucosamine-6-phosphate deaminase (EC 3.5.99.6).
- glmS. Sites: TAATTGGTATATACAAAACT at -157 (score 5.1); TTATTAGACTATACCAATTT at -69 (score 5.8). Genes: glmS (GALLO_0992): Glucosamine--fructose-6-phosphate aminotransferase [isomerizing] (EC 2.6.1.16).
- nagA. Site: AATTTGGTATATACCATTTA at -69 (score 6.4). Genes: nagA (GALLO_0390): N-acetylglucosamine-6-phosphate deacetylase (EC 3.5.1.25).

Regulon: NagR regulon
Biological process: N-acetylglucosamine utilization
Effector: N-acetylglucosamine-6-phosphate
Regulator family: GntR/Others
Regulator locus tag: GALLO_1065
Regulog: NagR - Streptococcaceae
